(2Z,4E)-2-aminomuconate(2-) (Homo sapiens): relations recorded in Recon X
These relations were computed from reaction records, so a cited paper may support only one of the underlying steps.

(2Z,4E)-2-aminomuconate(2-) is produced from 2-aminomuconate 6-semialdehyde(1-).
(2Z,4E)-2-aminomuconate(2-) is used to produce 2-aminomuconate 6-semialdehyde(1-); 2-oxoadipate(2-); ammonium.